Possible Homo sapiens genes, matched automatically to the figure's text: FLCN, MAPK8, RPS6KB1, HGF, PTPN11, KRAS, MTOR, PIK3CD, BCL2L1, CDC42, TGFB3

Caption: Genetic association between Renal cell carcinoma (RCC) and Pancreatic cancer (PC). (A) Common genes between RCC and PC; (B) Common genes regulating RCC and PC via MAPK and P13K-AKT signaling Pathways50; (C) Experimentally validated co-expression between MET and KRAS
Paper: Transcriptomics analysis unveils the complex interplay between diabetes and hypertension in regulating renal cell carcinoma pathway followed by pancreatic metastasis. K.M. Tanjida Islam, et al. J Genet Eng Biotechnol. 2025 Dec;23(4). PMC12704389, F9
Pathway figure: Genetic association between Renal cell carcinoma (RCC) and Pancreatic cancer (PC)
